A compound

Properties
  Formula: C22H20O8
  Exact mass: 412.1158
  Mol weight: 412.39

Classification
  Lipids > PK  Polyketides > PK13 Aromatic polyketides > PK1308 Depsides and depsidones
  Natural toxins > Fungal toxins > Mycotoxins > Others

The compound described above: Mollicellin C
KEGG compound C20046

Cross-references
  CAS: 68436-82-8
  PubChem: 135626512
  KNApSAcK: C00048001
